ehmt2 (ZFIN:ZDB-GENE-010501-6)
GO-CAM causal activity model. Organism: Danio rerio.

Annotated activities:
- ehmt2 acts causally upstream of or within exocrine pancreas development [PMID 19946145]
- ehmt2 acts causally upstream of or within epigenetic regulation of gene expression [PMID 19946145]
- ehmt2 acts causally upstream of or within camera-type eye photoreceptor cell differentiation [PMID 27546533]
- ehmt2 acts causally upstream of or within neurogenesis [PMID 19946145]